Pathway: pyridoxine 5'-phosphate biosynthesis
Organism: Campylobacter fetus subsp. fetus (strain 82-40)

Class: Cofactor biosynthesis

Sub-pathway: pyridoxine 5'-phosphate from D-erythrose 4-phosphate
Step 4 of 5: 4-hydroxythreonine-4-phosphate dehydrogenase, gene pdxA (CFF8240_0681), UniProt A0RNS3, EC 1.1.1.262
  4-(phosphooxy)-L-threonine + NAD(+) = 3-amino-2-oxopropyl phosphate + CO2 + NADH [RHEA:32275]
  Cofactors: Zn(2+), Mg(2+), Co(2+)
  Location: Cytoplasm
  Evidence for the pathway: by sequence model
Step 5 of 5: Pyridoxine 5'-phosphate synthase, gene pdxJ (CFF8240_0680), UniProt A0RNS2, EC 2.6.99.2
  3-amino-2-oxopropyl phosphate + 1-deoxy-D-xylulose 5-phosphate = pyridoxine 5'-phosphate + phosphate + 2 H2O + H(+) [RHEA:15265]
  Location: Cytoplasm
  Function: Catalyzes the complicated ring closure reaction between the two acyclic compounds 1-deoxy-D-xylulose-5-phosphate (DXP) and 3-amino-2-oxopropyl phosphate (1-amino-acetone-3-phosphate or AAP) to form pyridoxine 5'-phosphate (PNP) and inorganic phosphate.
  Evidence for the pathway: by sequence model
